MNXR199129: N-(1-deoxy-D-fructos-1-yl)amine:oxygen oxidoreductase (fructosamine-forming)

Reaction: (1-deoxy-D-fructos-1-yl)amine (MNXM1409476) + an aldehyde (MNXM277) + H2O2 (MNXM732620) = N-(1-Deoxy-D-fructos-1-yl)amine (MNXM1562533) + O2 (MNXM735438) + H2O (WATER)
Not balanced or not checked.
Compounds:
- (1-deoxy-D-fructos-1-yl)amine (MNXM1409476; chebi:228165), C6H14NO5, charge 1, SMILES [NH3+]CC(=O)[C@@H](O)[C@H](O)[C@H](O)CO
- an aldehyde (MNXM277; chebi:17478), CHO*, charge 0, SMILES [*]C=O
- H2O2 (MNXM732620; chebi:16240), H2O2, charge 0, SMILES [H]OO[H]
- N-(1-Deoxy-D-fructos-1-yl)amine (MNXM1562533; keggC:C22523), C7H14NO5*, charge 0, SMILES [*]CNCC(=O)[C@@H](O)[C@H](O)[C@H](O)CO
- O2 (MNXM735438; chebi:15379), O2, charge 0, SMILES O=O
- H2O (WATER; mnx:WATER), H2O, charge 0, SMILES [H]O[H]
EC numbers: 1.5.3.26 (fructosyl amine oxidase (fructosamine-forming))

The same reaction in each source database:
- KEGG R13027 (N-(1-deoxy-D-fructos-1-yl)amine:oxygen oxidoreductase (fructosamine-forming)): N-(1-Deoxy-D-fructos-1-yl)amine + Oxygen + H2O <=> (1-Deoxy-D-fructos-1-yl)amine + Aldehyde + Hydrogen peroxide
